Benzalkonium Compounds
Homo sapiens, Comparative Toxicogenomics Database, MeSH D001548

Benzalkonium Compounds results in increased expression of mRNA:
- AKR1B10, CCL20, CXCR1, CYP1A1, DUSP1, GCLC, GCLM, ICAM1, IL18, MMP10, PTGS2, SLC7A11 (PMID 30806763)
- AMIGO2, DDIT3, DUSP10, HERPUD1, HMOX1, ID1, IL24, KDM7A, KLF2, SDIM1, TRIB3, ULBP1 (PMID 37149095)
- ABCA12, CNFN, EGR1, MIR1296, MIR548AC, NR4A2 (PMID 25377654)
- DHCR7, EBP, HMGCR, SREBF2 (PMID 26919959)
- BAMBI, VEGFD (PMID 20146380)
- CXCL8, IL1A (PMID 12781210)
- CXCR4, IL7R (PMID 20713136)
- ELOVL1, SCD (PMID 29155129)
- CCL2 (PMID 31707104)
- EZR (PMID 29893927)
- IL6 (PMID 28214551)

Benzalkonium Compounds results in decreased expression of mRNA:
- ATF4, CASP8, CXCL8, HSPA5, TP53 (PMID 28236482)
- ABCA6, CCL4, CYP1A1, CYP27A1 (PMID 20713136)
- CCN2, IGKV1D-27, KIR3DL2, SNORA71D (PMID 25377654)
- ABCA1 (PMID 26919959)
- CDC6 (PMID 36725023)
- PLK2 (PMID 37149095)

Benzalkonium Compounds results in decreased expression of:
- HIF1A-AS3, MIR891A, RNU2-63P, RNU6-454P, RNU6-643P, SNORA38 (PMID 37149095)

Benzalkonium Compounds results in increased secretion of protein:
- CCL2, MIF (PMID 31707104)
- CXCL8, IL1A (PMID 12781210)
- IL6 (PMID 17763283)

Benzalkonium Compounds results in increased expression of protein:
- CNFN (PMID 25377654)
- EZR (PMID 29893927)
- ICAM1 (PMID 21742781)
- IL1A (PMID 25290854)
- IL1B (PMID 29953848)

Benzalkonium Compounds results in decreased activity of protein:
- DIO1, DIO2, DIO3 (PMID 30561685)
- DHCR7 (PMID 26919959)
- KCNH2 (PMID 24052561)

Benzalkonium Compounds results in increased expression of:
- MIR4279, MIR548C, MIR635, SNORD115-45 (PMID 37149095)

Benzalkonium Compounds results in decreased expression of protein:
- CCL4 (PMID 18353026)
- CDC6 (PMID 36725023)
- CXCL8 (PMID 25290854)

Benzalkonium Compounds results in increased phosphorylation of protein:
- EIF2AK3, EIF2S1 (PMID 38734221)
- MAPK14 (PMID 15737199)

Benzalkonium Compounds analog results in increased cleavage of protein:
- CASP3, PARP1 (PMID 31982400)

Benzalkonium Compounds results in decreased secretion of protein:
- CXCL8 (PMID 16099135)
- TNF (PMID 29953848)

Benzalkonium Compounds results in decreased expression of mRNA alternative form:
- XBP1 (PMID 28236482)

Interactions in context:
- B3GALT4 SNP affects the susceptibility to Benzalkonium Compounds (PMID 27258892)
- benzoylcarbonyl-aspartyl-glutamyl-valyl-aspartyl-fluoromethyl ketone inhibits the reaction [Benzalkonium Compounds analog results in increased cleavage of CASP3 protein] (PMID 31982400)
- 2-(4-morpholinyl)-8-phenyl-4H-1-benzopyran-4-one promotes the reaction [Benzalkonium Compounds results in decreased expression of CDC6 protein] (PMID 36725023)
- [Benzalkonium Compounds co-treated with G3BP1 protein] results in increased phosphorylation of EIF2AK3 protein (PMID 38734221)
- [Benzalkonium Compounds co-treated with G3BP1 protein] results in increased phosphorylation of EIF2S1 protein (PMID 38734221)
- FGF2 SNP affects the susceptibility to Benzalkonium Compounds (PMID 27206134)
- HLA-DOA SNP affects the susceptibility to Benzalkonium Compounds (PMID 27258892)
- HLA-DOB SNP affects the susceptibility to Benzalkonium Compounds (PMID 27258892)
- HLA-DPA1 SNP affects the susceptibility to Benzalkonium Compounds (PMID 27258892)
- HLA-DPB1 SNP affects the susceptibility to Benzalkonium Compounds (PMID 27258892)
- HLA-DQB2 SNP affects the susceptibility to Benzalkonium Compounds (PMID 27258892)
- Benzalkonium Compounds results in increased expression of and results in decreased secretion of IL10 protein (PMID 29953848)
- Benzalkonium Compounds results in increased expression of and results in increased secretion of IL6 protein (PMID 29953848)
- Benzalkonium Compounds inhibits the reaction [IYD protein results in increased metabolism of Monoiodotyrosine] (PMID 33352258)
- NTRK3 SNP affects the susceptibility to Benzalkonium Compounds (PMID 27206134)
- benzoylcarbonyl-aspartyl-glutamyl-valyl-aspartyl-fluoromethyl ketone inhibits the reaction [Benzalkonium Compounds analog results in increased cleavage of PARP1 protein] (PMID 31982400)
- PFDN6 SNP affects the susceptibility to Benzalkonium Compounds (PMID 27258892)
- RGL2 SNP affects the susceptibility to Benzalkonium Compounds (PMID 27258892)
- RPS18 SNP affects the susceptibility to Benzalkonium Compounds (PMID 27258892)
- TAPBP SNP affects the susceptibility to Benzalkonium Compounds (PMID 27258892)
- WDR46 SNP affects the susceptibility to Benzalkonium Compounds (PMID 27258892)

Effects on cell and tissue processes:
- Benzalkonium Compounds results in increased apoptotic body, in Cornea, Epithelial Cells, Cell Line, Transformed, Extracellular Space (PMID 31707104)
- [Benzalkonium Compounds results in increased apoptotic process] which results in increased apoptotic body, in Cornea, Epithelial Cells, Cell Line, Transformed (PMID 31707104)
- Benzalkonium Compounds results in increased apoptotic process, in Cornea, Epithelial Cells, Cell Line, Transformed (PMID 31707104)
- Benzalkonium Compounds results in increased apoptotic process, in Lung, Cell Line, Tumor (PMID 39826869)
- Benzalkonium Compounds results in increased ATP export, in Cornea, Epithelial Cells, Cell Line, Transformed, Extracellular Space (PMID 31707104)
- Benzalkonium Compounds results in increased cell death, in Bone and Bones, Cell Line, Tumor (PMID 20048105)
- betamethasone sodium phosphate promotes the reaction [Benzalkonium Compounds results in increased cell death], in Chondrocytes, Cells, Cultured (PMID 20048105)
- Benzalkonium Compounds results in decreased cell population proliferation, in Cornea, Epithelial Cells, Cells, Cultured (PMID 25377654)
- Benzalkonium Compounds results in decreased cell population proliferation, in Epidermis (PMID 12781210)
- Benzalkonium Compounds results in decreased cell population proliferation, in Keratinocytes, Cell Line (PMID 25290854)
- Benzalkonium Compounds results in decreased cellular metabolic process, in Cornea, Epithelial Cells, Cell Line, Transformed (PMID 31707104)
- Benzalkonium Compounds results in decreased cellular metabolic process, in Lung, Cell Line, Tumor (PMID 39826869)
- Benzalkonium Compounds promotes the reaction [Zymosan results in increased complement activation], in Serum (PMID 14562177)
- Benzalkonium Compounds results in decreased glutathione biosynthetic process, in THP-1 Cells (PMID 30806763)
- Benzalkonium Compounds results in increased negative regulation of cell cycle, in A549 Cells (PMID 36725023)
- Acetylcysteine inhibits the reaction [Benzalkonium Compounds analog results in increased negative regulation of cell population proliferation], in A549 Cells (PMID 31982400)
- Benzalkonium Compounds analog results in increased negative regulation of cell population proliferation, in A549 Cells (PMID 31982400)
- Benzalkonium Compounds results in increased negative regulation of cell population proliferation, in Liver, Cell Line, Tumor (PMID 28236482)
- Benzalkonium Compounds results in increased negative regulation of cholesterol biosynthetic process, in Cell Line, Tumor (PMID 26919959)
- [Benzalkonium Compounds results in increased negative regulation of phosphatidylinositol 3-kinase signaling] which results in decreased expression of CDC6 protein, in A549 Cells (PMID 36725023)
- Benzalkonium Compounds analog results in increased peptidase activator activity involved in apoptotic process, in A549 Cells (PMID 31982400)
- benzoylcarbonyl-aspartyl-glutamyl-valyl-aspartyl-fluoromethyl ketone inhibits the reaction [Benzalkonium Compounds analog results in increased peptidase activator activity involved in apoptotic process], in A549 Cells (PMID 31982400)
- benzyloxycarbonylvalyl-alanyl-aspartyl fluoromethyl ketone inhibits the reaction [Benzalkonium Compounds analog results in increased peptidase activator activity involved in apoptotic process], in A549 Cells (PMID 31982400)
- Benzalkonium Compounds results in increased positive regulation of cell death, in Trophoblasts, Cell Line, Tumor (PMID 26657896)
- Benzalkonium Compounds results in increased positive regulation of cell death, in Trophoblasts, Cells, Cultured (PMID 26657896)
- Benzalkonium Compounds results in increased positive regulation of cell death, in Epithelium, Corneal, Cells, Cultured (PMID 29155129)
- Benzalkonium Compounds results in increased reactive oxygen species biosynthetic process, in Cornea, Epithelial Cells, Cell Line, Transformed (PMID 31707104)
- Benzalkonium Compounds results in increased reactive oxygen species metabolic process, in Lung, Cell Line, Tumor (PMID 39826869)
- [Benzalkonium Compounds results in increased reactive oxygen species metabolic process] which results in increased abundance of Reactive Oxygen Species, in Lung, Cell Line, Tumor (PMID 39826869)
- Benzalkonium Compounds results in decreased regulation of lipid localization, in Epithelium, Corneal, Cells, Cultured (PMID 29155129)
- [Benzalkonium Compounds results in decreased regulation of lipid localization] which results in decreased abundance of Lipids, in Epithelium, Corneal, Cells, Cultured (PMID 29155129)
- [Benzalkonium Compounds results in decreased regulation of lipid localization] which results in decreased secretion of lauric acid, in Epithelium, Corneal, Cells, Cultured (PMID 29155129)
- [Benzalkonium Compounds results in decreased regulation of lipid localization] which results in decreased secretion of Myristic Acid, in Epithelium, Corneal, Cells, Cultured (PMID 29155129)
- [Benzalkonium Compounds results in decreased regulation of lipid localization] which results in increased secretion of Ceramides, in Epithelium, Corneal, Cells, Cultured (PMID 29155129)
- [Benzalkonium Compounds results in decreased regulation of lipid localization] which results in increased secretion of N-palmitoylsphingosine, in Epithelium, Corneal, Cells, Cultured (PMID 29155129)
- [Benzalkonium Compounds co-treated with G3BP1 protein] results in increased stress granule assembly, in HaCaT Cells (PMID 38734221)
